Biogenesis of microRNAs via the canonical pathway
MicroRNAs as Key Modulators of Intestinal Barrier Function: Pattern Recognition Receptors, Epithelial Junctional Complexes, and Therapeutic Approaches. Rezzan Sevim, et al. Dig Dis Sci. 2025 Jun 21;70(10). PMC12531326, F1

Biogenesis of microRNAs via the canonical pathway. DGCR8: DiGeorge syndrome critical region 8, Ran: Ras-related nuclear protein, GTP: Guanosine triphosphate, AGO: Argonaute. RISC: RNA-induced silencing complex, miRISC: miRNA-induced Silencing complex. MicroRNA biogenesis begins with the transcription of pri-miRNA by RNA polymerase II and/or III within the nucleus. The pri-miRNA is converted into pre-miRNA by the Drosha enzyme and the DGCR8 protein. The pre-miRNA is transported from the nucleus to the cytoplasm, where it is cleaved by the Dicer enzyme, resulting in a double-stranded miRNA molecule. One strand becomes the active miRNA (commonly referred to as "miRNA"), and the other strand is the passenger strand. The active miRNA binds to AGO2 and, along with other helper proteins, forms the RNA-induced silencing complex (RISC). RISC facilitates the binding of miRNA to its target mRNA. The binding occurs through the complementary sequences between the seed region of the miRNA and the 3' UTR of the mRNA. If the miRNA and mRNA are perfectly matched, AGO2 cleaves the mRNA, leading to its degradation. In cases of partial or weak binding, translation is inhibited, leading to the initiation of deadenylation. Deadenylation shortens the poly(A) tail at the 3' end of the mRNA, reducing its stability and eventually leading to its degradation. Additionally, the cap structure at the 5' end of the mRNA is removed by Dcp1 and Dcp2 enzymes, further promoting rapid mRNA decay. The cap structure at the 5' end of the mRNA is removed by Dcp1 and Dcp2 enzymes, further promoting rapid mRNA decay

Automatic matches of the figure's words to Homo sapiens gene names (unchecked): AGO2
